Glucose 1,6-bisphosphate synthase (PGM2L1, UniProt Q6PCE3)

Organism: Homo sapiens
EC: 2.7.1.106

Function
Glucose 1,6-bisphosphate synthase using 1,3-bisphosphoglycerate as a phosphate donor and a series of 1-phosphate sugars as acceptors, including glucose 1-phosphate, mannose 1-phosphate, ribose 1-phosphate and deoxyribose 1-phosphate. 5 or 6-phosphosugars are bad substrates, with the exception of glucose 6-phosphate. Also synthesizes ribose 1,5-bisphosphate. Has only low phosphopentomutase and phosphoglucomutase activities.

Reactions catalysed
Glucose 1-phosphate + Glyceric acid 1,3-biphosphate => α-D-Glucose 1,6-bisphosphate + 3-Phosphoglyceric acid